Dihydro-beta-Erythroidine
organism not stated, Comparative Toxicogenomics Database, MeSH D004079

Dihydro-beta-Erythroidine affects the activity of protein:
- CHRNA7 (PMID 12604094)

Interactions in context:
- Dihydro-beta-Erythroidine binds to and affects the activity of [CHRNA3 protein binds to CHRNB2 protein] (PMID 12604094)
- Dihydro-beta-Erythroidine binds to and results in decreased activity of CHRNA3 protein (PMID 12511591)
- Dihydro-beta-Erythroidine results in decreased activity of [CHRNA3 protein binds to CHRNB2 protein] (PMID 16601104)
- Dihydro-beta-Erythroidine binds to and results in decreased activity of CHRNA4 protein (PMID 12511591, 19139119, 19586999)
- Dihydro-beta-Erythroidine binds to and results in decreased activity of [CHRNA4 protein binds to CHRNB2 protein] (PMID 10945867, 12604094, 12829730)
- Dihydro-beta-Erythroidine results in decreased activity of [CHRNA4 protein binds to CHRNB2 protein] (PMID 16601104)
- Dihydro-beta-Erythroidine binds to and results in decreased activity of CHRNB2 protein (PMID 18385335)
